MNXR183422: S-adenosyl-L-methionine:tRNAPhe [7-[(3S)-(3-amino-3-carboxypropyl)-4-demethyl]wyosine-N4]-methyltransferase

Reaction: 7-[(3S)-3-Amino-3-carboxypropyl]-4-demethylwyosine in tRNA(Phe) + S-adenosyl-L-methionine = S-adenosyl-L-homocysteine + 7-[(3S)-(3-Amino-3-carboxypropyl)]wyosine in tRNA(Phe)
Not balanced or not checked.
EC numbers: 2.1.1.282 (tRNA(Phe) 7-[(3-amino-3-carboxypropyl)-4-demethylwyosine(37)-N(4)]-methyltransferase)

The same reaction in each source database:
- ModelSEED rxn40282 (S-adenosyl-L-methionine:tRNAPhe [7-[(3S)-(3-amino-3-carboxypropyl)-4-demethyl]wyosine-N4]-methyltransferase): S-Adenosyl-L-methionine + 7-[(3S)-3-Amino-3-carboxypropyl]-4-demethylwyosine in tRNA(Phe) = S-Adenosyl-homocysteine + 7-[(3S)-(3-Amino-3-carboxypropyl)]wyosine in tRNA(Phe)
